MNXR151962: 24-epi-campesterol,NADPH:oxygen oxidoreductase (22,23-dehydrogenating)

Reaction: brassicasterol (MNXM1370963) + NADP(+) (MNXM5) + 2 H2O (WATER) = H(+) (MNXM1) + 24-epicampesterol (MNXM35629) + O2 (MNXM735438) + NADPH (MNXM738702)
Mass and charge balanced.
Compounds:
- brassicasterol (MNXM1370963; chebi:3168), C28H46O, charge 0, SMILES CC(C)[C@@H](C)/C=C/[C@@H](C)[C@H]1CC[C@H]2[C@@H]3CC=C4C[C@@H](O)CC[C@]4(C)[C@H]3CC[C@]12C
- NADP(+) (MNXM5; chebi:58349), C21H25N7O17P3, charge -3, SMILES NC(=O)C1=CC=C[N+]([C@@H]2O[C@H](COP(=O)([O-])OP(=O)([O-])OC[C@H]3O[C@@H](N4C=NC5=C4N=CN=C5N)[C@H](OP(=O)([O-])[O-])[C@@H]3O)[C@@H](O)[C@H]2O)=C1
- H2O (WATER; mnx:WATER), H2O, charge 0, SMILES [H]O[H]
- H(+) (MNXM1; mnx:PROTON), H, charge 1, SMILES [H+]
- 24-epicampesterol (MNXM35629; chebi:19809), C28H48O, charge 0, SMILES CC(C)[C@@H](C)CC[C@@H](C)[C@H]1CC[C@H]2[C@@H]3CC=C4C[C@@H](O)CC[C@]4(C)[C@H]3CC[C@]12C
- O2 (MNXM735438; chebi:15379), O2, charge 0, SMILES O=O
- NADPH (MNXM738702; chebi:57783), C21H26N7O17P3, charge -4, SMILES NC(=O)C1=CN([C@@H]2O[C@H](COP(=O)([O-])OP(=O)([O-])OC[C@H]3O[C@@H](N4C=NC5=C4N=CN=C5N)[C@H](OP(=O)([O-])[O-])[C@@H]3O)[C@@H](O)[C@H]2O)C=CC1
EC numbers: 1.14.19.41 (sterol 22-desaturase); 1.3.1.-

The same reaction in each source database:
- KEGG R11097 (24-epi-campesterol,NADPH:oxygen oxidoreductase (22,23-dehydrogenating)): 24-epi-Campesterol + NADPH + H+ + Oxygen <=> Brassicasterol + NADP+ + 2 H2O
- ModelSEED rxn24845 (RXN-8352.c): NADPH + O2 + H+ + (24S)-methylcholest-5-en-3beta-ol = 2 H2O + NADP + Brassicasterol
